iS_1188: Nucleotide Salvage Pathway
Organism: Shigella flexneri 2a str. 2457T
136 reactions and 75 genes.

- 2',3'-Cyclic UMP + H2O → 3 UMP + H+ in the periplasm. 2',3'-cyclic-nucleotide phosphodiesterase (UMP) (periplasm) (EC 3.1.4.16), encoded by cpdB [S4538].
- 3 UMP + H2O → Phosphate + Uridine in the periplasm. 3'-nucleotidase (UMP) (periplasm) (EC 3.1.3.6), encoded by cpdB [S4538].
- 2',3'-Cyclic CMP + H2O → 3 CMP + H+ in the periplasm. 2',3'-cyclic-nucleotide phosphodiesterase (CMP) (periplasm) (EC 3.1.4.16), encoded by cpdB [S4538].
- 3 CMP + H2O → Cytidine + Phosphate in the periplasm. 3'-nucleotidase (CMP) (periplasm) (EC 3.1.3.6), encoded by cpdB [S4538].
- 2',3'-Cyclic AMP + H2O → 3 AMP + H+ in the periplasm. 2',3'-cyclic-nucleotide phosphodiesterase (AMP) (periplasm) (EC 3.1.4.16), encoded by cpdB [S4538].
- 3 AMP + H2O → Adenosine + Phosphate in the periplasm. 3'-nucleotidase (AMP) (periplasm) (EC 3.1.3.6), encoded by cpdB [S4538].
- 2',3'-Cyclic GMP + H2O → Guanosine 3 phosphate + H+ in the periplasm. 2',3'-cyclic-nucleotide phosphodiesterase (GMP) (periplasm) (EC 3.1.4.16), encoded by cpdB [S4538].
- Guanosine 3 phosphate + H2O → Guanosine + Phosphate in the periplasm. 3'-nucleotidase (GMP) (periplasm) (EC 3.1.3.6), encoded by cpdB [S4538].
- AMP + ATP ⇌ 2 ADP in the cytosol. Adenylate kinase (EC 2.7.4.3), encoded by adk [S0426].
- AMP + GTP ⇌ ADP + GDP in the cytosol. Adentylate kinase (GTP) (EC 2.7.4.10, 2.7.4.4), encoded by adk [S0426].
- ATP → CAMP + Diphosphate in the cytosol. Adenylate cyclase (EC 4.6.1.1), encoded by cyaA [S3878].
- CAMP + H2O → AMP + H+ in the cytosol. 3',5'-cyclic-nucleotide phosphodiesterase (EC 3.1.4.53, 3.1.4.17), encoded by dosP.
- ADPribose + H2O → AMP + 2 H+ + Alpha-D-Ribose 5-phosphate in the cytosol. ADPribose diphosphatase (EC 3.6.1.13), encoded by yrfE [S4347] or yqiE [S3279].
- AMP + H2O → Adenine + Alpha-D-Ribose 5-phosphate in the cytosol. AMP nucleosidase (EC 3.2.2.4), encoded by amn [S2160].
- Adenine + H2O + H+ → Hypoxanthine + Ammonium in the cytosol. Adenine deaminase (EC 3.5.4.2), encoded by yicP [S3972].
- H2O + Hypoxanthine + NAD+ → H+ + NADH + Xanthine in the cytosol. Hypoxanthine dehydrogenase (EC 1.17.1.4), encoded by S3068 and ygeT [S3069] and S3070.
- H2O + NAD+ + Xanthine → H+ + NADH + Urate in the cytosol. Xanthine dehydrogenase (EC 1.17.1.4), encoded by S3068 and ygeT [S3069] and S3070.
- 5-Phospho-alpha-D-ribose 1-diphosphate + Xanthine → Diphosphate + Xanthosine 5'-phosphate in the cytosol. Xanthine phosphoribosyltransferase (EC 2.4.2.8, 2.4.2.22), encoded by gpt [S0307].
- H2O + Xanthosine 5'-phosphate → Phosphate + Xanthosine in the cytosol. 5'-nucleotidase (XMP) (EC 3.1.3.5), encoded by surE [S2960].
- H2O + Xanthosine → D-Ribose + Xanthine in the cytosol. Xanthosine hydrolase (EC 3.2.2.1), encoded by yaaF [S0029].
- Phosphate + Xanthosine ⇌ Alpha-D-Ribose 1-phosphate + Xanthine in the cytosol. Purine-nucleoside phosphorylase (Xanthosine) (EC 2.4.2.1, 2.4.2.-), encoded by xapA.
- Adenosine + Phosphate ⇌ Adenine + Alpha-D-Ribose 1-phosphate in the cytosol. Purine-nucleoside phosphorylase (Adenosine) (EC 2.4.2.1), encoded by deoD [S4687].
- Adenine + 5-Phospho-alpha-D-ribose 1-diphosphate → AMP + Diphosphate in the cytosol. Adenine phosphoribosyltransferase (EC 2.4.2.8, 2.4.2.7), encoded by apt [S0421].
- Deoxyadenosine + Phosphate ⇌ 2-Deoxy-D-ribose 1-phosphate + Adenine in the cytosol. Purine-nucleoside phosphorylase (Deoxyadenosine) (EC 2.4.2.1), encoded by deoD [S4687].
- Deoxyuridine + Phosphate ⇌ 2-Deoxy-D-ribose 1-phosphate + Uracil in the cytosol. Deoxyuridine phosphorylase (EC 2.4.2.3, 2.4.2.1, 2.4.2.4, 2.4.2.2), encoded by deoA [S4685] or deoD [S4687].
- Deoxyguanosine + Phosphate ⇌ 2-Deoxy-D-ribose 1-phosphate + Guanine in the cytosol. Purine-nucleoside phosphorylase (Deoxyguanosine) (EC 2.4.2.1, 2.4.2.4), encoded by deoD [S4687].
- Deoxyinosine + Phosphate ⇌ 2-Deoxy-D-ribose 1-phosphate + Hypoxanthine in the cytosol. Purine-nucleoside phosphorylase (Deoxyinosine) (EC 2.4.2.1, 2.4.2.4), encoded by deoD [S4687].
- Phosphate + Thymidine ⇌ 2-Deoxy-D-ribose 1-phosphate + Thymine in the cytosol. Thymidine phosphorylase (EC 2.4.2.4, 2.4.2.2), encoded by deoA [S4685].
- Hypoxanthine + 5-Phospho-alpha-D-ribose 1-diphosphate → IMP + Diphosphate in the cytosol. Hypoxanthine phosphoribosyltransferase (Hypoxanthine) (EC 2.4.2.8), encoded by gpt [S0307] or hpt [S0124].
- H2O + IMP → Inosine + Phosphate in the cytosol. 5'-nucleotidase (IMP) (EC 3.1.3.5, 3.1.3.99), encoded by surE [S2960].
- H2O + Inosine → Hypoxanthine + D-Ribose in the cytosol. Inosine hydrolase (EC 3.2.2.8, 3.2.2.2, 3.2.2.1), encoded by yaaF [S0029].
- Inosine + Phosphate ⇌ Hypoxanthine + Alpha-D-Ribose 1-phosphate in the cytosol. Purine-nucleoside phosphorylase (Inosine) (EC 2.4.2.15, 2.4.2.1), encoded by deoD [S4687].
- Guanosine + Phosphate ⇌ Guanine + Alpha-D-Ribose 1-phosphate in the cytosol. Purine-nucleoside phosphorylase (Guanosine) (EC 2.4.2.15, 2.4.2.1), encoded by deoD [S4687].
- Guanine + 5-Phospho-alpha-D-ribose 1-diphosphate → GMP + Diphosphate in the cytosol. Guanine phosphoribosyltransferase (EC 2.4.2.8, 2.4.2.7, 2.4.2.22), encoded by gpt [S0307] or hpt [S0124].
- ATP + GMP ⇌ ADP + GDP in the cytosol. Guanylate kinase (GMP:ATP) (EC 2.7.4.8), encoded by gmk [S4081].
- GMP + H2O → Guanosine + Phosphate in the cytosol. 5'-nucleotidase (GMP) (EC 3.1.3.5), encoded by surE [S2960].
- ATP + Guanosine → ADP + GMP + H+ in the cytosol. Guanosine kinase (EC 2.7.1.73), encoded by gsk [S0429].
- Phosphate + Uridine ⇌ Alpha-D-Ribose 1-phosphate + Uracil in the cytosol. Pyrimidine-nucleoside phosphorylase (uracil) (EC 2.4.2.3, 2.4.2.2), encoded by udp [S3845].
- 5,6-dihydrouracil + NAD+ ⇌ H+ + NADH + Uracil in the cytosol. Dihydrouracil dehydrogenase (NAD) (EC 1.3.1.1), encoded by preA and S2360.
- H+ + NADH + O2 + Uracil → NAD+ + Ureidoacrylate peracid in the cytosol. Pyrimidine oxygenase, encoded by S1085 and S1080.
- H2O + Ureidoacrylate peracid → Carbamate + H+ + Peroxyaminoacrylate in the cytosol. Peroxyureidoacrylate hydrolase (EC 3.5.1.110), encoded by S1084.
- Carbamate + 2 H+ → CO2 + Ammonium in the cytosol. Carbamate deaminase (EC 4.2.1.104, 3.5.1.110), encoded by thrL [S0001].
- NADH + Peroxyaminoacrylate → 3-Aminoacrylate + H2O + NAD+ in the cytosol. Peroxyaminoacrylate reductase, encoded by S1083.
- 3-Aminoacrylate + H2O + H+ → Malonate semialdehyde + Ammonium in the cytosol. 3-aminoacrylate hydrolase (EC 3.5.1.-), encoded by S1082.
- H+ + Malonate semialdehyde + NADPH → 3-Hydroxypropanoate + NADP+ in the cytosol. Malonic semialdehyde reductase (EC 1.1.1.298, 1.1.1.-), encoded by S1081 or ydfG [S1681].
- 5-Phospho-alpha-D-ribose 1-diphosphate + Uracil → Diphosphate + UMP in the cytosol. Uracil phosphoribosyltransferase (EC 2.4.2.9), encoded by upp [S2691].
- H2O + UMP → Phosphate + Uridine in the cytosol. 5'-nucleotidase (UMP) (EC 3.1.3.5), encoded by surE [S2960] or yjjG [S4677].
- GTP + Uridine → GDP + H+ + UMP in the cytosol. Uridine kinase (GTP:Uridine) (EC 2.7.1.48), encoded by udk [S2254].
- ATP + UMP ⇌ ADP + UDP in the cytosol. UMP kinase (EC 2.7.4.4, 2.7.4.22, 2.7.4.14), encoded by cmk [S0970] or pyrH [S0164].
- ATP + Inosine → ADP + H+ + IMP in the cytosol. Insosine kinase (EC 2.7.1.73), encoded by gsk [S0429].
- 2 ATP + H+ → P1,P4-Bis(5'-adenosyl) tetraphosphate + Diphosphate in the cytosol. Ap4A synthetase (EC 2.7.7), encoded by lysS [S3075].
- P1,P4-Bis(5'-adenosyl) tetraphosphate + H2O → 2 ADP + 2 H+ in the cytosol. Ap4A hydrolase (EC 3.6.1.41), encoded by apaH [S0048].
- P1,P5-Bis(5'-adenosyl) pentaphosphate + H2O → ADP + ATP + 2 H+ in the cytosol. Ap5A hydrolase (EC 3.6.1.61), encoded by apaH [S0048].
- CMP + H2O → Cytosine + Alpha-D-Ribose 5-phosphate in the cytosol. CMP nucleosidase (EC 3.2.2.10), no gene assigned.
- ATP + CMP ⇌ ADP + CDP in the cytosol. Cytidylate kinase (CMP) (EC 2.7.4.25, 2.7.4.14), encoded by cmk [S0970].
- ATP + CDP ⇌ ADP + CTP in the cytosol. Nucleoside-diphosphate kinase (ATP:CDP) (EC 2.7.4.6), encoded by ndk [S2736] or adk [S0426].
- CTP + H2O → CDP + H+ + Phosphate in the cytosol. Nucleoside-triphosphatase (CTP) (EC 3.6.1.5, 3.6.1.15), encoded by yjeQ [S4583].
- CDP + Reduced thioredoxin → DCDP + H2O + Oxidized thioredoxin in the cytosol. Ribonucleoside-diphosphate reductase (CDP) (EC 1.17.4.1), encoded by ((nrdA [S2449] and nrdB [S2450]) and trxA [S3905]) or ((nrdA [S2449] and nrdB [S2450]) and trxC [S2817]).
- ATP + DCMP ⇌ ADP + DCDP in the cytosol. Cytidylate kinase (dCMP) (EC 2.7.4.13, 2.7.4.14, 2.7.4.25), encoded by cmk [S0970].
- ATP + DCDP ⇌ ADP + DCTP in the cytosol. Nucleoside-diphosphate kinase (ATP:dCDP) (EC 2.7.4.6), encoded by adk [S0426] or ndk [S2736].
- DCTP + H2O + H+ → DUTP + Ammonium in the cytosol. DCTP deaminase (EC 3.5.4.13), encoded by dcd [S2253].
- DUTP + H2O → DUMP + H+ + Diphosphate in the cytosol. DUTP diphosphatase (EC 3.6.1.-, 3.6.1.23, 3.6.1.9), encoded by dut [S4089] or yfaO [S2463].
- DUMP + H2O → Deoxyuridine + Phosphate in the cytosol. 5'-nucleotidase (dUMP) (EC 3.1.3.5, 3.1.3.89), encoded by S2502 or surE [S2960] or yjjG [S4677].
- ATP + Deoxyuridine → ADP + DUMP + H+ in the cytosol. Deoxyuridine kinase (ATP:Deoxyuridine) (EC 2.7.1.145, 2.7.1.21), encoded by tdk [S1324].
- DUMP + 5,10-Methylenetetrahydrofolate → 7,8-Dihydrofolate + DTMP in the cytosol. Thymidylate synthase (EC 2.1.1.45), encoded by thyA [S3035].
- ATP + DTMP ⇌ ADP + DTDP in the cytosol. DTMP kinase (EC 2.7.4.13, 2.7.4.12, 2.7.4.9), encoded by tmk [S1182].
- ATP + DTDP ⇌ ADP + DTTP in the cytosol. Nucleoside-diphosphate kinase (ATP:dTDP) (EC 2.7.4.6), encoded by adk [S0426] or ndk [S2736].
- DTTP + H2O → DTMP + H+ + Diphosphate in the cytosol. Nucleoside triphosphate pyrophosphorylase (dttp) (EC 3.6.1.19, 3.6.1.9), encoded by mazG [S2990] or yfaO [S2463].
- DTMP + H2O → Phosphate + Thymidine in the cytosol. 5'-nucleotidase (dTMP) (EC 3.1.3.35, 3.1.3.89, 3.1.3.5), encoded by S2502 or surE [S2960] or yjjG [S4677].
- ATP + Thymidine → ADP + DTMP + H+ in the cytosol. Thymidine kinase (ATP:thymidine) (EC 2.7.1.145, 2.7.1.21), encoded by tdk [S1324].
- ATP + DUMP ⇌ ADP + DUDP in the cytosol. Uridylate kinase (dUMP) (EC 2.7.4.13, 2.7.4.4, 2.7.4.9), encoded by pyrH [S0164].
- ATP + DUDP ⇌ ADP + DUTP in the cytosol. Nucleoside-diphosphate kinase (ATP:dUDP) (EC 2.7.4.6), encoded by ndk [S2736] or adk [S0426].
- DCTP + H2O → DCMP + H+ + Diphosphate in the cytosol. Nucleoside triphosphate pyrophosphorylase (dctp) (EC 3.6.1.9, 3.6.1.12, 3.6.1.65), encoded by mazG [S2990] or yfaO [S2463] or S1581.
- DCMP + H2O → Deoxycytidine + Phosphate in the cytosol. 5'-nucleotidase (dCMP) (EC 3.1.3.5, 3.1.3.89), encoded by surE [S2960] or S2502.
- Deoxycytidine + H2O + H+ → Deoxyuridine + Ammonium in the cytosol. Deoxycytidine deaminase (EC 3.5.4.5), encoded by cdd [S2357].
- CDP + Glutaredoxin (reduced) → DCDP + Glutaredoxin (oxidized) + H2O in the cytosol. Ribonucleoside-diphosphate reductase (CDP) (glutaredoxin), encoded by (grxA [S0845] and (nrdE [S2889] and nrdF [S2890])) or (grxC [S4119] and (nrdE [S2889] and nrdF [S2890])) or (ydhD [S1814] and (nrdE [S2889] and nrdF [S2890])) or (grxB [S1148] and (nrdE [S2889] and nrdF [S2890])).
- CTP + H2O → CMP + H+ + Diphosphate in the cytosol. Nucleoside triphosphate pyrophosphorylase (ctp) (EC 3.6.1.8, 3.6.1.9, 3.6.1.65), encoded by S1581 or mazG [S2990].
- CTP + 2 Flavodoxin reduced + 2 H+ → DCTP + 2 Flavodoxin semi oxidized + H2O in the cytosol. Ribonucleoside-triphosphate reductase (CTP) (flavodoxin), encoded by (fldA [S0620] and fpr [S3745] and nrdD [S4514] and nrdG [S4515]) or (fldB [S3080] and fpr [S3745] and nrdD [S4514] and nrdG [S4515]) or (fldA [S0620] and nrdD [S4514]) or (fldB [S3080] and nrdD [S4514]).
- GTP → 3',5'-Cyclic GMP + Diphosphate in the cytosol. Guanylate cyclase (EC 4.6.1.2, 4.6.1.1), no gene assigned.
- 3',5'-Cyclic GMP + H2O → GMP + H+ in the cytosol. 3',5'-cyclic-nucleotide phosphodiesterase (EC 3.1.4.35, 3.1.4.17), encoded by dosP.
- P1,P4-Bis(5'-guanosyl) tetraphosphate + H2O → 2 GDP + 2 H+ in the cytosol. Gp4G hydrolase, encoded by apaH [S0048].
- ATP + GDP ⇌ ADP + GTP in the cytosol. Nucleoside-diphosphate kinase (ATP:GDP) (EC 2.7.4.6), encoded by adk [S0426] or ndk [S2736].
- ATP + UDP ⇌ ADP + UTP in the cytosol. Nucleoside-diphosphate kinase (ATP:UDP) (EC 2.7.4.6), encoded by adk [S0426] or ndk [S2736].
- H2O + UTP → H+ + Diphosphate + UMP in the cytosol. Nucleoside triphosphate pyrophosphorylase (utp) (EC 3.6.1.8, 3.6.1.9), encoded by mazG [S2990].
- 2 Flavodoxin reduced + 2 H+ + UTP → DUTP + 2 Flavodoxin semi oxidized + H2O in the cytosol. Ribonucleoside-triphosphate reductase (UTP) (flavodoxin), encoded by (fldA [S0620] and fpr [S3745] and nrdD [S4514] and nrdG [S4515]) or (fldB [S3080] and fpr [S3745] and nrdD [S4514] and nrdG [S4515]) or (fldA [S0620] and nrdD [S4514]) or (fldB [S3080] and nrdD [S4514]).
- H2O + UMP → Phosphate + Uridine in the periplasm. 5'-nucleotidase (UMP) (EC 3.1.3.5), encoded by ushA [S0432] or aphA [S3580].
- ATP + H+ + Nicotinate D-ribonucleotide ⇌ Deamino-NAD+ + Diphosphate in the cytosol. Nicotinate-nucleotide adenylyltransferase (EC 2.7.7.18, 2.7.7.1), encoded by ybeN [S0664].
- DCMP + H2O → Deoxycytidine + Phosphate in the periplasm. 5'-nucleotidase (dCMP) (EC 3.1.3.5, 3.1.3.89), encoded by ushA [S0432] or aphA [S3580].
- CMP + H2O → Cytidine + Phosphate in the cytosol. 5'-nucleotidase (CMP) (EC 3.1.3.5, 3.1.3.91), encoded by surE [S2960].
- Cytidine + H2O + H+ → Ammonium + Uridine in the cytosol. Cytidine deaminase (EC 3.5.4.5), encoded by cdd [S2357].
- Cytidine + GTP → CMP + GDP + H+ in the cytosol. Cytidine kinase (GTP) (EC 2.7.1.48, 2.7.1.213), encoded by udk [S2254].
- H2O + Xanthosine 5'-phosphate → Phosphate + Xanthosine in the periplasm. 5'-nucleotidase (XMP) (EC 3.1.3.5), encoded by ushA [S0432] or aphA [S3580].
- CMP + H2O → Cytidine + Phosphate in the periplasm. 5'-nucleotidase (CMP) (EC 3.1.3.5, 3.1.3.91), encoded by ushA [S0432] or aphA [S3580].
- H2O + IMP → Inosine + Phosphate in the periplasm. 5'-nucleotidase (IMP) (EC 3.1.3.5, 3.1.3.99), encoded by ushA [S0432] or aphA [S3580].
- DIMP C10H12N4O7P + H2O → Deoxyinosine + Phosphate in the periplasm. 5'-nucleotidase (dIMP) (periplasm), encoded by ushA [S0432] or aphA [S3580].
- DUMP + H2O → Deoxyuridine + Phosphate in the periplasm. 5'-nucleotidase (dUMP) (EC 3.1.3.5, 3.1.3.89), encoded by ushA [S0432] or aphA [S3580].
- DTMP + H2O → Phosphate + Thymidine in the periplasm. 5'-nucleotidase (dTMP) (EC 3.1.3.35, 3.1.3.89, 3.1.3.5), encoded by ushA [S0432] or aphA [S3580].
- DAMP + H2O → Deoxyadenosine + Phosphate in the periplasm. 5'-nucleotidase (dAMP) (EC 3.1.3.5, 3.1.3.89), encoded by ushA [S0432] or aphA [S3580].
- AMP + H2O → Adenosine + Phosphate in the cytosol. 5'-nucleotidase (AMP) (EC 3.1.3.5), encoded by surE [S2960].
- Adenosine + H2O + H+ → Inosine + Ammonium in the cytosol. Adenosine deaminase (EC 3.5.4.4), encoded by add [S1780].
- Adenosine + ATP → ADP + AMP + H+ in the cytosol. Adenosine kinase (EC 2.7.1.74, 2.7.1.20), encoded by adk [S0426].
- AMP + H2O → Adenosine + Phosphate in the periplasm. 5'-nucleotidase (AMP) (EC 3.1.3.5), encoded by ushA [S0432] or aphA [S3580].
- DGMP + H2O → Deoxyguanosine + Phosphate in the periplasm. 5'-nucleotidase (dGMP) (EC 3.1.3.5, 3.1.3.89), encoded by ushA [S0432] or aphA [S3580].
- GMP + H2O → Guanosine + Phosphate in the periplasm. 5'-nucleotidase (GMP) (EC 3.1.3.5), encoded by ushA [S0432] or aphA [S3580].
- GTP + H2O → GDP + H+ + Phosphate in the cytosol. Nucleoside-triphosphatase (GTP) (EC 3.6.1.5, 3.6.5.5, 3.6.1.15, 3.6.5.3, 3.6.5.1, 3.6.5.2, 3.6.5.6, 3.6.5.4), encoded by yjeQ [S4583].
- GTP + H2O → GDP + H+ + Phosphate in the periplasm. Nucleoside-triphosphatase (GTP) (periplasm) (EC 3.6.1.5, 3.6.5.5, 3.6.1.15, 3.6.5.3, 3.6.5.1, 3.6.5.2, 3.6.5.6, 3.6.5.4), encoded by appA [S1048].
- GTP + H2O → GMP + H+ + Diphosphate in the cytosol. Nucleoside triphosphate pyrophosphorylase (gtp) (EC 3.6.1.8, 3.6.1.-, 3.6.1.9), encoded by mutT [S0098] or mazG [S2990].
- ATP + H2O → AMP + H+ + Diphosphate in the cytosol. Nucleoside triphosphate pyrophosphorylase (atp) (EC 3.6.1.8, 3.6.1.9), encoded by mazG [S2990].
- GTP + H2O → Guanosine + Inorganic triphosphate in the cytosol. Nucleoside triphosphate tripolyhydrolase, encoded by dgt [S0155].
- ADP + Reduced thioredoxin → DADP + H2O + Oxidized thioredoxin in the cytosol. Ribonucleoside-diphosphate reductase (ADP) (EC 1.17.4.1), encoded by ((nrdA [S2449] and nrdB [S2450]) and trxC [S2817]) or ((nrdA [S2449] and nrdB [S2450]) and trxA [S3905]).
- ATP + DAMP ⇌ ADP + DADP in the cytosol. Deoxyadenylate kinase (EC 2.7.4.11, 2.7.4.13, 2.7.4.3), encoded by adk [S0426].
- ATP + DADP ⇌ ADP + DATP in the cytosol. Nucleoside-diphosphate kinase (ATP:dADP) (EC 2.7.4.6), encoded by adk [S0426] or ndk [S2736].
- DATP + H2O → DAMP + H+ + Diphosphate in the cytosol. Nucleoside triphosphate pyrophosphorylase (datp) (EC 3.6.1.19, 3.6.1.9), encoded by mazG [S2990] or ntpA [S1941].
- DAMP + H2O → Deoxyadenosine + Phosphate in the cytosol. 5'-nucleotidase (dAMP) (EC 3.1.3.5, 3.1.3.89), encoded by S2502 or surE [S2960].
- Deoxyadenosine + H2O + H+ → Deoxyinosine + Ammonium in the cytosol. Deoxyadenosine deaminase (EC 3.5.4.4), encoded by add [S1780].
- DATP + H2O + H+ → DITP(4-) + Ammonium in the cytosol. DATP amine hydrolysis (spontaneous), encoded by thrL [S0001].
- DITP(4-) + H2O → DIMP C10H12N4O7P + H+ + Diphosphate in the cytosol. Nucleoside triphosphate pyrophosphorylase (ditp) (EC 3.6.1.66, 3.6.1.-), encoded by yggV [S3149].
- DIMP C10H12N4O7P + H2O → Deoxyinosine + Phosphate in the cytosol. 5'-nucleotidase (dIMP), encoded by S2502 or surE [S2960].
- ADP + Glutaredoxin (reduced) → DADP + Glutaredoxin (oxidized) + H2O in the cytosol. Ribonucleoside-diphosphate reductase (ADP) (glutaredoxin), encoded by (grxB [S1148] and (nrdE [S2889] and nrdF [S2890])) or (grxC [S4119] and (nrdE [S2889] and nrdF [S2890])) or (ydhD [S1814] and (nrdE [S2889] and nrdF [S2890])) or (grxA [S0845] and (nrdE [S2889] and nrdF [S2890])).
- GDP + Reduced thioredoxin → DGDP + H2O + Oxidized thioredoxin in the cytosol. Ribonucleoside-diphosphate reductase (GDP) (EC 1.17.4.1), encoded by ((nrdA [S2449] and nrdB [S2450]) and trxA [S3905]) or ((nrdA [S2449] and nrdB [S2450]) and trxC [S2817]).
- ATP + DGMP ⇌ ADP + DGDP in the cytosol. Deoxyguanylate kinase (dGMP:ATP) (EC 2.7.4.13, 2.7.4.12, 2.7.4.8), encoded by gmk [S4081].
- ATP + DGDP ⇌ ADP + DGTP in the cytosol. Nucleoside-diphosphate kinase (ATP:dGDP) (EC 2.7.4.6), encoded by adk [S0426] or ndk [S2736].
- DGTP + H2O → DGMP + H+ + Diphosphate in the cytosol. Nucleoside triphosphate pyrophosphorylase (dgtp) (EC 3.6.1.-, 3.6.1.19, 3.6.1.9), encoded by mutT [S0098] or mazG [S2990].
- DGMP + H2O → Deoxyguanosine + Phosphate in the cytosol. 5'-nucleotidase (dGMP) (EC 3.1.3.5, 3.1.3.89), encoded by S2502 or surE [S2960].
- DGTP + H2O → Deoxyguanosine + Inorganic triphosphate in the cytosol. Nucleoside triphosphate tripolyhydrolase (EC 3.1.5.1), encoded by dgt [S0155].
- GDP + Glutaredoxin (reduced) → DGDP + Glutaredoxin (oxidized) + H2O in the cytosol. Ribonucleoside-diphosphate reductase (GDP) (glutaredoxin), encoded by (grxA [S0845] and (nrdE [S2889] and nrdF [S2890])) or (grxC [S4119] and (nrdE [S2889] and nrdF [S2890])) or (grxB [S1148] and (nrdE [S2889] and nrdF [S2890])) or (ydhD [S1814] and (nrdE [S2889] and nrdF [S2890])).
- Reduced thioredoxin + UDP → DUDP + H2O + Oxidized thioredoxin in the cytosol. Ribonucleoside-diphosphate reductase (UDP) (EC 1.17.4.1), encoded by ((nrdA [S2449] and nrdB [S2450]) and trxA [S3905]) or ((nrdA [S2449] and nrdB [S2450]) and trxC [S2817]).
- Glutaredoxin (reduced) + UDP → DUDP + Glutaredoxin (oxidized) + H2O in the cytosol. Ribonucleoside-diphosphate reductase (UDP) (glutaredoxin), encoded by (grxA [S0845] and (nrdE [S2889] and nrdF [S2890])) or (grxB [S1148] and (nrdE [S2889] and nrdF [S2890])) or (grxC [S4119] and (nrdE [S2889] and nrdF [S2890])) or (ydhD [S1814] and (nrdE [S2889] and nrdF [S2890])).
- ATP + 2 Flavodoxin reduced + 2 H+ → DATP + 2 Flavodoxin semi oxidized + H2O in the cytosol. Ribonucleoside-triphosphate reductase (ATP) (flavodoxin), encoded by (fldA [S0620] and fpr [S3745] and nrdD [S4514] and nrdG [S4515]) or (fldB [S3080] and fpr [S3745] and nrdD [S4514] and nrdG [S4515]) or (fldA [S0620] and nrdD [S4514]) or (fldB [S3080] and nrdD [S4514]).
- 2 Flavodoxin reduced + GTP + 2 H+ → DGTP + 2 Flavodoxin semi oxidized + H2O in the cytosol. Ribonucleoside-triphosphate reductase (GTP) (flavodoxin), encoded by (fldA [S0620] and fpr [S3745] and nrdD [S4514] and nrdG [S4515]) or (fldB [S3080] and fpr [S3745] and nrdD [S4514] and nrdG [S4515]) or (fldA [S0620] and nrdD [S4514]) or (fldB [S3080] and nrdD [S4514]).
- ATP + H2O + H+ → ITP + Ammonium in the cytosol. ATP amine hydrolysis (spontaneous) (EC 3.5.4.17, 3.5.4.18), encoded by thrL [S0001].
- AMP + ITP ⇌ ADP + IDP in the cytosol. Adentylate kinase (ITP), encoded by adk [S0426].
- H2O + ITP → H+ + IDP + Phosphate in the cytosol. Nucleoside-triphosphatase (ITP) (EC 3.6.1.5), encoded by yjeQ [S4583].
- H2O + ITP → H+ + IMP + Diphosphate in the cytosol. Nucleoside triphosphate pyrophosphorylase (itp) (EC 3.6.1.8, 3.6.1.-, 3.6.1.9), encoded by yggV [S3149].
- GTP + H2O + H+ → Ammonium + XTP in the cytosol. GTP amine hydrolysis (spontaneous), encoded by thrL [S0001].
- H2O + XTP → H+ + Diphosphate + Xanthosine 5'-phosphate in the cytosol. Nucleoside triphosphate pyrophosphorylase (xtp) (EC 3.6.1.66, 3.6.1.-), encoded by yggV [S3149].